Transferred to 4.6.1.22
EC 3.1.27.2
Class: Hydrolases > Acting on ester bonds > Endoribonucleases producing 3'-phosphomonoesters

## Comment
Transferred entry: Bacillus subtilis ribonuclease. Now EC 4.6.1.22, Bacillus subtilis ribonuclease, since the reaction catalysed is that of a lyase

## History
EC 3.1.27.2 created 1978, deleted 2018
